YNCN0012C (SGD:S000006609)
GO-CAM causal activity model. Organism: Saccharomyces cerevisiae S288C.

Annotated activities:
- YNCN0012C acts in translational elongation [curator inference: PMID 9023104]
- YNCN0012C has triplet codon-amino acid adaptor activity [match to sequence model: PMID 9023104]
Other statements:
- YNCN0012C (located in cytosol) [curator inference: PMID 9023104]